MNXR97745: Dolichyl phosphate D mannosyltransferase

Reaction: GDP [side 1] + Dolichyl phosphate D mannose [side 2] = GDP-alpha-D-mannose [side 1] + Dolichol phosphate [side 1]
Not balanced or not checked. Transport between compartments.

The same reaction in each source database:
- BiGG DOLPMTcer (Dolichyl phosphate D mannosyltransferase): GDP C10H12N5O11P2 [cytosol] + Dolichyl phosphate D mannose C21H38O9P [endoplasmic reticulum] = GDP-D-mannose [cytosol] + Dolichol phosphate C15H27O4P [cytosol]
